# 2,6-Dihydroxycyclohexane-1-carbonyl-CoA + Acceptor <=> 2-Hydroxy-6-oxocyclohexane-1-carbonyl-CoA + Reduced acceptor
KEGG reaction R05583

[Equation]
2,6-Dihydroxycyclohexane-1-carbonyl-CoA + Acceptor <=> 2-Hydroxy-6-oxocyclohexane-1-carbonyl-CoA + Reduced acceptor

[Compounds]
* Acceptor (C00028)
* Reduced acceptor (C00030)
* 2,6-Dihydroxycyclohexane-1-carbonyl-CoA (C09824, C28H46N7O19P3S)
* 2-Hydroxy-6-oxocyclohexane-1-carbonyl-CoA (C09825, C28H44N7O19P3S)

[Substrate-product pairs]
* 2,6-Dihydroxycyclohexane-1-carbonyl-CoA / 2-Hydroxy-6-oxocyclohexane-1-carbonyl-CoA (RC00154)

[Enzymes]
* (EC 1.1.-.-)
